# hsa-miR-1252-5p

Organism: Homo sapiens
Source: miRTarBase
Content: experimentally tested microRNA to target interactions; genes are those of the organism named

Repressed targets with strong evidence (3):
- FOXR2 (forkhead box R2): Luciferase reporter assay, qRT-PCR, Western blotting; PMID 31945729
- ALKBH5 (alkB homolog 5, RNA demethylase): Luciferase reporter assay, Western blotting, qRT-PCR (site CUCAUCCUCAUGUCAUCCUUCU); PMID 33975615
- NANOG (Nanog homeobox): Luciferase reporter assay, Western blotting, qRT-PCR (site UGGACACUGGCUGAAUCCUUCC); PMID 33975615

Weak evidence from HITS-CLIP, PMID 19536157 (4):
- CES2 (carboxylesterase 2)
- LRRC2 (leucine rich repeat containing 2)
- RAB6B (RAB6B, member RAS oncogene family)
- ZBTB37 (zinc finger and BTB domain containing 37)

Weak evidence from HITS-CLIP, PMID 23313552 (1):
PIM1

Weak evidence from HITS-CLIP, PMID 23706177 (2):
DNAJC28, PEAK1

Weak evidence from HITS-CLIP, PMID 23824327 (5):
CD55, CHRDL1, SPATA13, TRAPPC2L, VMAC

Weak evidence from HITS-CLIP, PMID 27418678 (4):
- RTKN2 (rhotekin 2)
- RNF121 (ring finger protein 121)
- FIGN (fidgetin, microtubule severing factor)
- PDP2 (pyruvate dehydrogenase phosphatase catalytic subunit 2)

Weak evidence from PAR-CLIP, PMID 20371350 (20):
LCE1B PRRC2B MAN2A2 CCNY BCL7A SOX4 OPA3 NUFIP2 AKAP17A HIF3A SLC5A3 THAP2 TRIM71 XKR7 BLTP3A CNGA3 MARS2 FZD1 CCDC6 SYT9

Weak evidence from PAR-CLIP, PMID 21572407 (12):
AKAP11, ETV3, GNB1, GTPBP2, MECP2, ORC4, RRAS2, SETD5, TAF6, TRIM4, TRMT9B, ZBTB4

Weak evidence from PAR-CLIP, PMID 22012620 (7):
ARL11, FBXO47, IER5, MYCN, SULT1B1, TAB3, TMEM135

Weak evidence from PAR-CLIP, PMID 22100165 (8):
- CCDC80 (coiled-coil domain containing 80)
- IKZF5 (IKAROS family zinc finger 5)
- LLPH (LLP homolog, long-term synaptic facilitation factor)
- MTNAP1 (mitochondrial nucleoid associated protein 1)
- PAX8 (paired box 8)
- SETD9 (SET domain containing 9)
- SLC25A44 (solute carrier family 25 member 44)
- TMEM106B (transmembrane protein 106B)

Weak evidence from PAR-CLIP, PMID 22291592 (3):
SNX10 OXGR1 LGI3

Weak evidence from PAR-CLIP, PMID 23446348 (8):
- A1CF (APOBEC1 complementation factor)
- CREBZF (CREB/ATF bZIP transcription factor)
- CRKL (CRK like proto-oncogene, adaptor protein)
- FTH1 (ferritin heavy chain 1)
- FYRD1 (FYRN and FYRC domains INO80 complex interactor 1)
- ITM2C (integral membrane protein 2C)
- LDHA (lactate dehydrogenase A)
- SSU72 (SSU72 homolog, RNA polymerase II CTD phosphatase)

Weak evidence from PAR-CLIP, PMID 23592263 (56):
- ABHD2 (abhydrolase domain containing 2, acylglycerol lipase)
- AP2M1 (adaptor related protein complex 2 subunit mu 1)
- BBC3 (BCL2 binding component 3)
- CCND2 (cyclin D2)
- CDH6 (cadherin 6)
- CNBP (CCHC-type zinc finger nucleic acid binding protein)
- CNOT6L (CCR4-NOT transcription complex subunit 6 like)
- CWC25 (CWC25 spliceosome associated protein)
- DAZAP2 (DAZ associated protein 2)
- EIF1 (eukaryotic translation initiation factor 1)
- EIF4H (eukaryotic translation initiation factor 4H)
- EMP1 (epithelial membrane protein 1)
- FAM217B (family with sequence similarity 217 member B)
- FBLIM1 (filamin binding LIM protein 1)
- FOSL2 (FOS like 2, AP-1 transcription factor subunit)
- GID4 (GID complex subunit 4 homolog)
- HAAO (3-hydroxyanthranilate 3,4-dioxygenase)
- HDAC5 (histone deacetylase 5)
- IFNLR1 (interferon lambda receptor 1)
- ISL2 (ISL LIM homeobox 2)
- ITCH (itchy E3 ubiquitin protein ligase)
- KHSRP (KH-type splicing regulatory protein)
- KLK10 (kallikrein related peptidase 10)
- LGALS3BP (galectin 3 binding protein)
- LONRF1 (LON peptidase N-terminal domain and ring finger 1)
- LRP10 (LDL receptor related protein 10)
- LSM1 (LSM1 homolog, mRNA degradation associated)
- MBD4 (methyl-CpG binding domain 4, DNA glycosylase)
- MKLN1 (muskelin 1)
- MPRIP (myosin phosphatase Rho interacting protein)
- MSX2 (msh homeobox 2)
- MTMR12 (myotubularin related protein 12)
- NFAT5 (nuclear factor of activated T cells 5)
- OSBP (oxysterol binding protein)
- PACS2 (phosphofurin acidic cluster sorting protein 2)
- PPIA (peptidylprolyl isomerase A)
- QRFPR (pyroglutamylated RFamide peptide receptor)
- RAB2B (RAB2B, member RAS oncogene family)
- SALL2 (spalt like transcription factor 2)
- SAMD4B (sterile alpha motif domain containing 4B)
- SDK1 (sidekick cell adhesion molecule 1)
- SEC23A (SEC23 homolog A, COPII component)
- SGK1 (serum/glucocorticoid regulated kinase 1)
- TIPE3 (TNF alpha induced protein 8 like 3)
- TMEM43 (transmembrane protein 43)
- TNRC6B (trinucleotide repeat containing adaptor 6B)
- TOB2 (transducer of ERBB2, 2)
- UBE2G1 (ubiquitin conjugating enzyme E2 G1)
- UBQLN4 (ubiquilin 4)
- UBR7 (ubiquitin protein ligase E3 component n-recognin 7)
- UCK2 (uridine-cytidine kinase 2)
- WRN (WRN RecQ like helicase)
- ZC3HAV1L (ZC3HAV1 like)
- ZFYVE27 (zinc finger FYVE-type containing 27)
- ZNF436 (zinc finger protein 436)
- ZNF827 (zinc finger protein 827)

Weak evidence from PAR-CLIP, PMID 24398324 (5):
- LONRF3 (LON peptidase N-terminal domain and ring finger 3)
- MDM2 (MDM2 proto-oncogene)
- SOD2 (superoxide dismutase 2)
- SPTSSB (serine palmitoyltransferase small subunit B)
- TSKU (tsukushi, small leucine rich proteoglycan)

Weak evidence from PAR-CLIP, PMID 26701625 (25):
- ADGRF2P (adhesion G protein-coupled receptor F2, pseudogene)
- ALDH9A1 (aldehyde dehydrogenase 9 family member A1)
- CRY2 (cryptochrome circadian regulator 2)
- E2F4 (E2F transcription factor 4)
- ELK4 (ETS transcription factor ELK4)
- FOXK1 (forkhead box K1)
- HDGF (heparin binding growth factor)
- IQSEC2 (IQ motif and Sec7 domain ArfGEF 2)
- KRT80 (keratin 80)
- LYPLA2 (lysophospholipase 2)
- MIDN (midnolin)
- MLF2 (myeloid leukemia factor 2)
- NUMA1 (nuclear mitotic apparatus protein 1)
- P4HB (prolyl 4-hydroxylase subunit beta)
- PDXK (pyridoxal kinase)
- PHC2 (polyhomeotic homolog 2)
- PTPN18 (protein tyrosine phosphatase non-receptor type 18)
- RBM14-RBM4 (RBM14-RBM4 readthrough)
- RNF40 (ring finger protein 40)
- TMEM138 (transmembrane protein 138)
- TMEM214 (transmembrane protein 214)
- TTL (tubulin tyrosine ligase)
- U2AF2 (U2 small nuclear RNA auxiliary factor 2)
- USP12 (ubiquitin specific peptidase 12)
- WBP2 (WW domain binding protein 2)

Weak evidence from PAR-CLIP, PMID 27292025 (3):
CANX, GCFC2, HCCS
